Pathway figure: Effect of resveratrol on the proliferation, invasion, metastasis, and apoptosis of tumor cells
Paper: Antitumor Research of the Active Ingredients from Traditional Chinese Medical Plant Polygonum Cuspidatum. Xinnan Wu, et al. Evid Based Complement Alternat Med. 2018;2018:2313021. PMC6280292, F3
Possible Homo sapiens genes, matched automatically to the figure's text: STAT3, AKT1, AKT2, AKT3, NFKB1, PIK3CA, PIK3CB, PIK3CD, PIK3CG, PIK3R3, PIK3R4, PIK3R5, PIK3R6, PIK3R1, PIK3R2, DHH, IHH, SHH, TGFB1, TGFB2, TGFB3

Caption: Effect of resveratrol on the proliferation, invasion, metastasis, and apoptosis of tumor cells. Resveratrol can restrain the proliferation of multiple cancer cells through modulation of cell-cycle regulatory gene products and induce the cancer cells apoptosis by inhibition of antiapoptotic gene products. Resveratrol can inhibit EMT associated cancer cell invasion and migration through the inhibition of the PI-3K/Akt/NF-ҡB, TGF-β1, and hedgehog signaling pathway. Resveratrol displayed a dose-dependent and time-dependent cytotoxicity on lung cancer cells A549 through inhibiting the mRNA and protein expression of STAT-3. Resveratrol can enhance the anti-invasion and antimetastasis effect of FAK-I and CYTD when they were used in combination.
